Glycine biosynthesis in Photorhabdus laumondii subsp. laumondii (strain DSM 15139 / CIP 105565 / TT01) (Photorhabdus luminescens subsp. laumondii)

Class: Amino-acid biosynthesis

Sub-pathway: glycine from L-serine
Step 1 of 1: Serine hydroxymethyltransferase, gene glyA (plu3291), UniProt Q7N216, EC 2.1.2.1
  (6R)-5,10-methylene-5,6,7,8-tetrahydrofolate + glycine + H2O = (6S)-5,6,7,8-tetrahydrofolate + L-serine [RHEA:15481]
  Cofactors: pyridoxal 5'-phosphate
  Location: Cytoplasm
  Function: Catalyzes the reversible interconversion of serine and glycine with tetrahydrofolate (THF) serving as the one-carbon carrier. This reaction serves as the major source of one-carbon groups required for the biosynthesis of purines, thymidylate, methionine, and other important biomolecules. Also exhibits THF-independent aldolase activity toward beta-hydroxyamino acids, producing glycine and aldehydes, via a retro-aldol mechanism.
  Evidence for the pathway: by sequence model
